Pathway figure: Proposed working model for OsMBL1 mediated salt resistance
Paper: Rice RING E3 Ligase OsRMT1 Negatively Regulates Salt Tolerance by Degrading the Canonical Salt‐Responsive Protein OsMBL1
. Wenjuan Zhang, et al. Plant Biotechnol J. 2025 Nov;23(11). PMC12576427, F7

Caption: Proposed working model for OsMBL1 mediated salt resistance. A working model for the involvement of OsRMT1‐OsMBL1 in the salt stress response pathway. Under salt stress, the transcription level of OsRMT1 decreases, which provides evidence for the rapid up‐regulation of OsMBL1. Consequently, the ubiquitination‐mediated degradation of OsMBL1 by OsRMT1 is attenuated, leading to increased interaction between OsMBL1 and OsERF040, thereby facilitating the expression of downstream salt‐stress‐related genes for regulating rice tolerance to salt stress
